# AEBP1 (AE binding protein 1)

Organism: Homo sapiens
Source: CollecTRI2
Regulator class: DNA-binding transcription factor
Content: signed links from curated resources and from text mining of abstracts (ExTRI2); counts in brackets are statements of an increase or a decrease

Activated targets (24):
- ACTA1 (actin alpha 1, skeletal muscle): ExTRI2 (2 up, 0 down); PMID 37648651, 36738398
- AQP1 (aquaporin 1 (Colton blood group)): ExTRI2; PMID 32086986
- AXIN2 (axin 2): ExTRI2; PMID 36738398
- BCL2 (BCL2 apoptosis regulator): ExTRI2 (2 up, 0 down); PMID 30779088, 37024441
- BMI1 (BMI1 proto-oncogene, polycomb ring finger): ExTRI2; PMID 22995915
- CCND1 (cyclin D1): ExTRI2; PMID 36738398
- CDH2 (cadherin 2): ExTRI2; PMID 37024441
- COL1A1 (collagen type I alpha 1 chain): ExTRI2; PMID 36738398
- COL3A1 (collagen type III alpha 1 chain): ExTRI2; PMID 36738398
- CTNNB1 (catenin beta 1): ExTRI2; PMID 36738398
- FN1 (fibronectin 1): ExTRI2; PMID 36738398
- GLI1 (GLI family zinc finger 1): ExTRI2; PMID 22995915
- MAPK1 (mitogen-activated protein kinase 1): ExTRI2; PMID 37024441
- MMP1 (matrix metallopeptidase 1): ExTRI2; PMID 35732215
- MMP2 (matrix metallopeptidase 2): ExTRI2; PMID 31219650
- MMP3 (matrix metallopeptidase 3): ExTRI2; PMID 35732215
- MYC (MYC proto-oncogene, bHLH transcription factor): ExTRI2; PMID 36738398
- POSTN (periostin): ExTRI2; PMID 32086986
- SHH (sonic hedgehog signaling molecule): ExTRI2; PMID 22995915
- SNAI1 (snail family transcriptional repressor 1): ExTRI2; PMID 36738398
- TNF (tumor necrosis factor): ExTRI2; PMID 22995915
- TP53 (tumor protein p53): ExTRI2; PMID 30779088
- TWIST1 (twist family bHLH transcription factor 1): ExTRI2; PMID 31219650
- VIM (vimentin): ExTRI2 (2 up, 0 down); PMID 31219650, 37024441

Repressed targets (12):
- BAX (BCL2 associated X, apoptosis regulator): ExTRI2; PMID 30779088
- CD34 (CD34 molecule): ExTRI2; PMID 33597582
- CDH1 (cadherin 1): ExTRI2 (0 up, 2 down); PMID 31219650, 37024441
- CEBPA (CCAAT enhancer binding protein alpha): ExTRI2; PMID 20817214
- FABP4 (fatty acid binding protein 4): ExTRI2, GOA, NTNU Curated (1 up, 3 down); PMID 15654748, 16538615, 10510298
- FASN (fatty acid synthase): ExTRI2; PMID 20817214
- KLF4 (KLF transcription factor 4): ExTRI2; PMID 33597582
- NFKBIA (NFKB inhibitor alpha): ExTRI2 (0 up, 5 down); PMID 33224311, 37957937, 21687917, 22114697
- NR1H3 (nuclear receptor subfamily 1 group H member 3): ExTRI2; PMID 20419060, 21687917
- PARP1 (poly(ADP-ribose) polymerase 1): ExTRI2 (0 up, 2 down); PMID 31601918
- PPARG (peroxisome proliferator activated receptor gamma): ExTRI2; PMID 20817214
- PTEN (phosphatase and tensin homolog): ExTRI2; PMID 37024441
